Pathway: L-phenylalanine degradation
Organism: Burkholderia cenocepacia (strain HI2424)

Class: Amino-acid degradation

Sub-pathway: acetoacetate and fumarate from L-phenylalanine
Step 4 of 6: Homogentisate 1,2-dioxygenase, gene hmgA (Bcen2424_0820), UniProt A0K4Z6, EC 1.13.11.5
  homogentisate + O2 = 4-maleylacetoacetate + H(+) [RHEA:15449]
  Cofactors: Fe cation
  Function: Involved in the catabolism of homogentisate (2,5-dihydroxyphenylacetate or 2,5-OH-PhAc), a central intermediate in the degradation of phenylalanine and tyrosine. Catalyzes the oxidative ring cleavage of the aromatic ring of homogentisate to yield maleylacetoacetate.
  Evidence for the pathway: by sequence model
